HMGA2 (high mobility group AT-hook 2)
Signalling relations curated in SPIKE. Organism: Homo sapiens.

Upstream: MIRLET7G inhibits (-) HMGA2. activity assay [Shell 2007, PMID 17600087]
Upstream: MIR204 inhibits (-) HMGA2. Real-Time RT-PCR [Lee 2010, PMID 20369013]
Upstream: MIR185 inhibits (-) HMGA2. quantitative RT-PCR [Takahashi 2009, PMID 19688090]
Upstream: let-7 inhibits (-) HMGA2 [Ohshima 2010, PMID 20949044] [Lee 2007, PMID 17437991]
Upstream: MIR98 inhibits (-) HMGA2. quantitative RT-PCR [Hebert 2007, PMID 17222355]
Upstream: MIRLET7E inhibits (-) HMGA2. Northern blot [Lee 2007, PMID 17437991]
Upstream: MIRLET7B inhibits (-) HMGA2. Northern blot [Lee 2007, PMID 17437991]
Upstream: ATM activates (+) HMGA2 by phosphorylation [Palmieri 2011, PMID 21339738]
Upstream: MIRLET7C inhibits (-) HMGA2. activity assay [Shell 2007, PMID 17600087] [Peng 2008, PMID 18403645]
Downstream: HMGA2 activates (+) ATM by transcription regulation [Palmieri 2011, PMID 21339738]
Interacts with: PRMT6 (Y2H) [PMID 16293633, 17145710]; PRMT1 (Y2H) [PMID 17145710]